Organism: Francisella tularensis subsp. holarctica (strain LVS)

Sub-pathway: 3-deoxy-D-manno-octulosonate from D-ribulose 5-phosphate
Step 2 of 3: 2-dehydro-3-deoxyphosphooctonate aldolase, gene kdsA (FTL_1535), UniProt Q2A271, EC 2.5.1.55
  D-arabinose 5-phosphate + phosphoenolpyruvate + H2O = 3-deoxy-alpha-D-manno-2-octulosonate-8-phosphate + phosphate [RHEA:14053]
  Location: Cytoplasm
  Evidence for the pathway: by sequence model

Pathway: 3-deoxy-D-manno-octulosonate biosynthesis (carbohydrate biosynthesis) in Francisella tularensis subsp. holarctica (strain LVS).
